# Glycosaminoglycan biosynthesis - heparan sulfate / heparin
KEGG reference pathway map00534
Class: Metabolism > Glycan biosynthesis and metabolism

Heparan sulfate (HS) and heparin (Hep) are glycosaminoglycans with repeating disaccharide units that consist of alternating residues of alpha-D-glucosamine (GlcN) and uronic acid, the latter being either beta-D-glucuronic acid (GlcA) or alpha-L-iduronic acid (IdoA). In these sugar residues, sulfation modification may be performed at various positions. Structural studies show that Hep possesses a higher degree of sulfation than HS. The biosynthesis of HS/Hep occurs with the addition of the first GlcNAc residue by EXTL3 glycosyltransferase after completion of tetrasaccharide linkage region attached to serine residue of a core protein. The chain polymeraization is then catalyzed by EXT1 and EXT2 transferases. As the chain polymerizes, HS/Hep undergoes a series of modification reactions including N-deacetylation, N-sulfation, epimerization, and subsequently O-sulfation. As final products of biosynthesis, HS is present in the form of hepran sulfate proteoglycan (HSPG) whereas Hep exists as a sugar chain without a core protein. The proteoglycan families with HS, as well as CS (chondroitin sulfate), DS (dermatan sulfate), and KS (keratan sulfate), are composed of two main types depending on the subcellular locations: cell membrane and extracellular matrix. HS/Hep has been shown to bind to a variety of molecules, such as growth factors, chemokines, morphogens, and extracellular matrix components.

## Glycosaminoglycan biosynthesis, linkage tetrasaccharide (module M00057)
Step 1: [Protein]-L-serine => (Xyl)1 (Ser)1. Reaction R05925: UDP-D-xylose + [Protein]-L-serine <=> UDP + G00154 [EC 2.4.2.26, 2.4.2.63]. Catalysed by protein xylosyltransferase (XYLT, K00771). Genes: human XYLT1, XYLT2.
Step 2: (Xyl)1 (Ser)1 => (Gal)1 (Xyl)1 (Ser)1. Reaction R05926: UDP-D-galactose + G00154 <=> UDP + G00155 [EC 2.4.1.133]. Catalysed by xylosylprotein 4-beta-galactosyltransferase (B4GALT7, K00733). Genes: human B4GALT7.
Step 3: (Gal)1 (Xyl)1 (Ser)1 => (Gal)2 (Xyl)1 (Ser)1. Reaction R05927: UDP-D-galactose + G00155 <=> UDP + G00156 [EC 2.4.1.134]. Catalysed by galactosylxylosylprotein 3-beta-galactosyltransferase (B3GALT6, K00734). Genes: human B3GALT6.
Step 4: (Gal)2 (Xyl)1 (Ser)1 => (Gal)2 (GlcA)1 (Xyl)1 (Ser)1. Reaction R05928: UDP-D-glucuronate + G00156 <=> UDP + G00157 [EC 2.4.1.135]. Catalysed by galactosylgalactosylxylosylprotein 3-beta-glucuronosyltransferase 3 (B3GAT3, K10158). Genes: human B3GAT3.

## Glycosaminoglycan biosynthesis, heparan sulfate backbone (module M00059)
Step 1: (Gal)2 (GlcA)1 (Xyl)1 (Ser)1 => (Gal)2 (GlcA)1 (GlcNAc)1 (Xyl)1 (Ser)1. Reaction R05930: UDP-N-acetyl-D-glucosamine + G00157 <=> UDP + G00162 [EC 2.4.1.223]. Catalysed by alpha-1,4-N-acetylglucosaminyltransferase EXTL2 (EXTL2, K02369); alpha-1,4-N-acetylglucosaminyltransferase EXTL3 (EXTL3, K02370). Genes: human EXTL2, EXTL3.
Step 2: (Gal)2 (GlcA)1 (GlcNAc)1 (Xyl)1 (Ser)1 => (Gal)2 (GlcA)2 (GlcNAc)1 (Xyl)1 (Ser)1. Reaction R05935: UDP-D-glucuronate + G00162 <=> UDP + G00163 [EC 2.4.1.225]. Catalysed by glucuronyl/N-acetylglucosaminyl transferase EXT1 (EXT1, K02366); glucuronyl/N-acetylglucosaminyl transferase EXT2 (EXT2, K02367). Genes: human EXT1, EXT2.
Step 3: (Gal)2 (GlcA)2 (GlcNAc)1 (Xyl)1 (Ser)1 => (Gal)2 (GlcA)2 (GlcNAc)2 (Xyl)1 (Ser)1. Reaction R05936: UDP-N-acetyl-D-glucosamine + G00163 <=> UDP + G00164 [EC 2.4.1.224]. Catalysed by alpha-1,4-N-acetylglucosaminyltransferase EXTL1 (EXTL1, K02368); alpha-1,4-N-acetylglucosaminyltransferase EXTL3 (EXTL3, K02370). Genes: human EXTL1, EXTL3.

## Further reactions
* Reaction R10138: G00164 + UDP-D-glucuronate <=> G00165 + UDP [EC 2.4.1.225]. Catalysed by glucuronyl/N-acetylglucosaminyl transferase EXT1 (EXT1, K02366); glucuronyl/N-acetylglucosaminyl transferase EXT2 (EXT2, K02367). Genes: human EXT1, EXT2.
* Reaction R10139: G00165 + UDP-N-acetyl-D-glucosamine <=> G13062 + UDP [EC 2.4.1.224]. Catalysed by glucuronyl/N-acetylglucosaminyl transferase EXT1 (EXT1, K02366); glucuronyl/N-acetylglucosaminyl transferase EXT2 (EXT2, K02367). Genes: human EXT1, EXT2.

## Other orthologs on the map
* [heparan sulfate]-glucosamine 3-sulfotransferase 1 (HS3ST1, K01024) [EC 2.8.2.23]: human HS3ST1
* heparosan-N-sulfate-glucuronate 5-epimerase (GLCE, K01793) [EC 5.1.3.17]: human GLCE
* heparan sulfate 2-O-sulfotransferase HS2ST1 (HS2ST1, K02513) [EC 2.8.2.-]: human HS2ST1
* heparan sulfate 6-O-sulfotransferase HS6ST1 (HS6ST1, K02514) [EC 2.8.2.-]: human HS6ST1
* heparan sulfate N-deacetylase/N-sulfotransferase NDST1 (NDST1, K02576) [EC 3.5.1.-, 2.8.2.8]: human NDST1
* heparan sulfate N-deacetylase/N-sulfotransferase NDST2 (NDST2, K02577) [EC 3.5.1.-, 2.8.2.8]: human NDST2
* heparan sulfate N-deacetylase/N-sulfotransferase NDST3 (NDST3, K02578) [EC 3.5.1.-, 2.8.2.8]: human NDST3
* heparan sulfate N-deacetylase/N-sulfotransferase NDST4 (NDST4, K02579) [EC 3.5.1.-, 2.8.2.8]: human NDST4
* [heparan sulfate]-glucosamine 3-sulfotransferase 2 (HS3ST2, K07808) [EC 2.8.2.29]: human HS3ST2
* [heparan sulfate]-glucosamine 3-sulfotransferase 3 (HS3ST3, K07809) [EC 2.8.2.30]: human HS3ST3B1, HS3ST3A1
* heparan sulfate 6-O-sulfotransferase HS6ST2 (HS6ST2, K08102) [EC 2.8.2.-]: human HS6ST2
* heparan sulfate 6-O-sulfotransferase HS6ST3 (HS6ST3, K08103) [EC 2.8.2.-]: human HS6ST3
* [heparan sulfate]-glucosamine 3-sulfotransferase 5 (HS3ST5, K08104) [EC 2.8.2.23]: human HS3ST5

## Other compounds on the map
* Acetate (C00033)
* 3'-Phosphoadenylyl sulfate (C00053)
* Adenosine 3',5'-bisphosphate (C00054)

## Modules
* Glycosaminoglycan biosynthesis, linkage tetrasaccharide (M00057)
* Glycosaminoglycan biosynthesis, heparan sulfate backbone (M00059)

## Network elements (human)
* Glycosaminoglycan biosynthesis, linkage tetrasaccharide (N01574)
* Heparan sulfate biosynthesis (N01582)

## Related pathways
* Glycosaminoglycan degradation (map00531)

## Cross-references
* GO: 0030210

## References
* Kim BT et al. Human tumor suppressor EXT gene family members EXTL1 and EXTL3 encode alpha 1,4- N-acetylglucosaminyltransferases that likely are involved in heparan sulfate/ heparin biosynthesis. Proc Natl Acad Sci U S A 98:7176-81 (2001) doi:10.1073/pnas.131188498
* Kitagawa H et al. The tumor suppressor EXT-like gene EXTL2 encodes an alpha1, 4-N-acetylhexosaminyltransferase that transfers N-acetylgalactosamine and N-acetylglucosamine to the common glycosaminoglycan-protein linkage region. The key enzyme for the chain initiation of heparan sulfate. J Biol Chem 274:13933-7 (1999) doi:10.1074/jbc.274.20.13933
* Lind T et al. The putative tumor suppressors EXT1 and EXT2 are glycosyltransferases required for the biosynthesis of heparan sulfate. J Biol Chem 273:26265-8 (1998) PMID:9756849
* Li JP et al. Characterization of the D-glucuronyl C5-epimerase involved in the biosynthesis of heparin and heparan sulfate. J Biol Chem 276:20069-77 (2001) doi:10.1074/jbc.M011783200
* Habuchi O. Diversity and functions of glycosaminoglycan sulfotransferases. Biochim Biophys Acta 1474:115-27 (2000) doi:10.1016/S0304-4165(00)00016-7
* Rosenberg RD et al. Heparan sulfate proteoglycans of the cardiovascular system. Specific structures emerge but how is synthesis regulated? J Clin Invest 99:2062-70 (1997) PMID:9151776
* Liu J et al. Expression of heparan sulfate D-glucosaminyl 3-O-sulfotransferase isoforms reveals novel substrate specificities. J Biol Chem 274:5185-92 (1999) PMID:9988768
* Shukla D et al. A novel role for 3-O-sulfated heparan sulfate in herpes simplex virus 1 entry. Cell 99:13-22 (1999) doi:10.1016/S0092-8674(00)80058-6
* Moon AF et al. Structural analysis of the sulfotransferase (3-o-sulfotransferase isoform 3) involved in the biosynthesis of an entry receptor for herpes simplex virus 1. J Biol Chem 279:45185-93 (2004) doi:10.1074/jbc.M405013200
* Chen J and Liu J. Characterization of the structure of antithrombin-binding heparan sulfate generated by heparan sulfate 3-O-sulfotransferase 5. Biochim Biophys Acta 1725:190-200 (2005) doi:10.1016/j.bbagen.2005.06.012
* PubMed ids linked to this entry: 10318803, 10520990, 10742590, 11274177, 11390981, 15304505, 16099108, 9756849, 9988768, 9151776
